IGHV3-33: pathway-derived functional interactions
Reactome functional interaction network. Organism: Homo sapiens.

IGHV3-33 acts on [catalysis, same complex, shared input] VAV2, VAV3.
IGHV3-33 acts on [catalysis] C2, C4A, C4B, GAB2, GRAP2, ITK, LAT, LAT2, LCP2, PRKCQ, RAC1, SHC1, TEC.
IGHV3-33 acts on and is acted on by [activation, catalysis, same complex, shared input] C1QA, C1QB, C1QC.
IGHV3-33 acts on and is acted on by [catalysis, same complex, shared input] BLNK, BTK, CD247, CD3G, CD79A, CD79B, FCGR1A, FCGR2A, FCGR3A, GRB2, IGHD, IGHG1, IGHG2, IGHG3, IGHG4, IGHM, IGHV1-2, IGKC, IGKV1-12, IGKV1-16, IGKV1-17, IGKV1-33, IGKV1-39, IGKV1-5, IGKV1D-12, IGKV1D-16, IGKV2-29, IGKV2-30, IGKV2D-28, IGKV2D-30, IGKV2D-40, IGKV3-11, IGKV3-15, IGKV3-20, IGKV3D-20, IGKV4-1, IGKV5-2, IGLC1, IGLC2, IGLC3, IGLC6, IGLC7, IGLV, IGLV1-40, IGLV1-44, IGLV1-47, IGLV1-51, IGLV2-11, IGLV2-14, IGLV2-23, IGLV2-8, IGLV3-1, IGLV3-19, IGLV3-21, IGLV3-25, IGLV3-27, IGLV6-57, IGLV7-43, NCK1, PLCG1, PLCG2, SH3KBP1, SOS1, V1-11, V1-13, V1-16, V1-20, V1-3, V1-5, V1-7, V1-9, V2-11, V2-15, V2-17, V2-19, V2-8, V3-2, V3-3, V3-4, V4-1, V4-2, V4-6, V5-1, V5-4, V5-6, VAV1.
IGHV3-33 acts on and is acted on by [catalysis, shared input] IGHV, IGHV1-46, IGHV1-69, IGHV2-5, IGHV2-70, IGHV3-11, IGHV3-13, IGHV3-23, IGHV3-30, IGHV3-48, IGHV3-53, IGHV3-7, IGHV3-9, IGHV4-34, IGHV4-39, IGHV4-59, IGHV7-81.
IGHV3-33 inhibits (-) and is acted on by [catalysis, inhibition, same complex] LYN.
IGHV3-33 inhibits (-) and is acted on by [catalysis, inhibition] BLK, FYN.
IGHV3-33 is acted on by [activation] CRP.
IGHV3-33 is acted on by [catalysis, inhibition, same complex, shared input] SYK.
IGHV3-33 is acted on by [catalysis] FGR, HCK, SRC, YES1.
IGHV3-33 is functionally linked, without direction, to [same complex, same reaction, shared input] CD22, PTPN6.
IGHV3-33 is functionally linked, without direction, to [same complex, shared input] CRK, DOCK1, ELMO1, ELMO2, FCAMR, FCER1A, FCER1G, FCGR2B, IGLL1, MS4A2, PIK3CA, PIK3CB, PIK3R1, PIK3R2, SERPING1, VPREB1, VPREB3.
IGHV3-33 is functionally linked, without direction, to [same complex] AMBP, C1R, C1S, IGHA1, IGHA2, IGHE, JCHAIN.
IGHV3-33 is functionally linked, without direction, to [shared input] ACTR2, ACTR3, ARPC1A, ARPC1B, ARPC2, ARPC3, ARPC4, ARPC5, MYH2, MYO1C.